Organism: Vibrio cholerae serotype O1 (strain ATCC 39541 / Classical Ogawa 395 / O395)

Member: tRNA-cytidine(32) 2-sulfurtransferase, gene ttcA (VC0395_A1043), UniProt A5F888, EC 2.8.1.-
  cytidine(32) in tRNA + S-sulfanyl-L-cysteinyl-[cysteine desulfurase] + AH2 + ATP => 2-thiocytidine(32) in tRNA + L-cysteinyl-[cysteine desulfurase] + A + AMP + diphosphate + H(+) [RHEA:57048]
  Cofactors: Mg(2+), [4Fe-4S] cluster
  Location: Cytoplasm
  Function: Catalyzes the ATP-dependent 2-thiolation of cytidine in position 32 of tRNA, to form 2-thiocytidine (s(2)C32). The sulfur atoms are provided by the cysteine/cysteine desulfurase (IscS) system.
  Evidence for the pathway: by sequence model

Pathway: tRNA modification in Vibrio cholerae serotype O1 (strain ATCC 39541 / Classical Ogawa 395 / O395).
